TRAF2
Organism: Homo sapiens
Identifier: Q12933
Protein name: TNF receptor-associated factor 2

Regulation collected from pathway and interaction resources:
1. TRAF2 (TNF receptor-associated factor 2) acts on TRAF2 [BioGRID, DIP, HINT, HPRD, HuRI, InnateDB, IntAct, Lit-BM-17, NetPath, SPIKE; PMID 12591926, 26390021, 34070875, 9020361, 10206649, 10411888, 10518213, 14743216, 15383523, 19810754, 20385093, 20447407, 20562859, 20577214, 23007157, 30561431, 33539883, 38005906, 8069916, 8702708, 9718306, 16189514, 25416956, 31515488, 32296183, 11181075, 10860854, 11112773, 11798190, 12748169, 12887920, 14633987, 15485837, 16936264, 18606850, 19918265, 20203691, 21119000, 21741934, 9500555, 18981220]
2. BIRC2 (Baculoviral IAP repeat-containing protein 2) inhibits TRAF2 [CancerCellMap, HINT, HPRD, HuRI, InnateDB, IntAct, Lit-BM-17, NetPath, SIGNOR, SPIKE, Wang; PMID 11907583, 8548810, 15861135, 16263936, 16282325, 16891304, 18997794, 20447407, 20562859, 23007157, 23524849, 24276241, 25882049, 30359437, 30561431, 33961781, 8643514, 9384571, 21653699, 21903422, 16189514, 21988832, 25241761, 32296183, 10753917, 11181075, 19506082, 19584093, 19815541, 20184394, 20348096, 21331077, 25681446, 25716317, 8943045, 12887920, 20651737, 16713569]
3. CD40 (Tumor necrosis factor receptor superfamily member 5) activates TRAF2 [BioGRID, DIP, HINT, HPRD, HuRI, InnateDB, IntAct, LMPID, Lit-BM-17, SIGNOR, SPIKE, Wang; PMID 21071692, 10428814, 10318845, 10352240, 10411888, 10518213, 12637493, 16282325, 17332487, 17353931, 20449947, 20676093, 25502805, 25910212, 33961781, 8855313, 9020361, 9133417, 9718306, 9990007, 16260598, 9168896, 25416956, 31515488, 32296183, 11562359, 12220533, 19667091, 20614026, 21041727, 21282461, 27716849, 18635759, 15485859, 16713569]
4. RIPK1 (Receptor-interacting serine/threonine-protein kinase 1) acts on TRAF2 [CancerCellMap, Cui2007, HINT, HPRD, HuRI, InnateDB, IntAct, Lit-BM-17, NetPath, PhosphoPoint, SPIKE, Wang; PMID 15258597, 10795740, 11479302, 16291755, 16603398, 20577214, 21810480, 23007157, 30561431, 8612133, 8702708, 9020361, 25416956, 32296183, 11181075, 19815541, 21282461, 23972990, 24434549, 24735611, 25716317, 25882049, 12887920, 20203691, 20448643, 21119000, 21741934, 16713569]
5. TNFRSF1A (Tumor necrosis factor receptor superfamily member 1A) activates TRAF2 [CancerCellMap, Cui2007, HINT, HPRD, InnateDB, IntAct, KEGG, Lit-BM-17, NetPath, REACH, SIGNOR, SPIKE, Wang; PMID 12887920, 10795740, 12721308, 15115707, 15743837, 16611992, 30561431, 8943045, 8565075, 25241761, 11821416, 18022363, 18776134, 19815541, 20333651, 20448643, 22179575, 24735611, 26212014, 27321185, 8612133, 15485837, 21119000, 21741934, 19150425, 16713569, 7544915]
6. TRADD (Tumor necrosis factor receptor type 1-associated DEATH domain protein) activates (majority of sources) or inhibits TRAF2 [BioGRID, CancerCellMap, Cui2007, DIP, HINT, HPRD, HuRI, InnateDB, IntAct, KEGG, Lit-BM-17, Macrophage, NetPath, SIGNOR, SPIKE, Wang; PMID 10892748, 10911999, 14743216, 8565075, 23955153, 9020361, 11479302, 12796506, 18439848, 30561431, 32968279, 8702708, 32296183, 11181075, 19815541, 11112773, 12887920, 15485837, 20203691, 21119000, 21741934, 14585074, 18621737, 27383048, 12517920, 16713569]
7. TRAF1 (TNF receptor-associated factor 1) activates TRAF2 [BioGRID, CancerCellMap, Cui2007, HINT, HPRD, HuRI, InnateDB, IntAct, Lit-BM-17, NetPath, SIGNOR, SPIKE, Wang; PMID 14557256, 29748372, 8548810, 14743216, 15323523, 15383523, 20385093, 33961781, 8069916, 8702708, 9500555, 9718306, 21903422, 25241761, 31515488, 32296183, 10544141, 11181075, 19287455, 25996949, 12887920, 16713569]
8. BIRC3 (Baculoviral IAP repeat-containing protein 3) inhibits TRAF2 [Cui2007, HINT, HPRD, InnateDB, IntAct, Lit-BM-17, NetPath, SIGNOR, SPIKE, Wang; PMID 11907583, 16282325, 16891304, 18997794, 20385093, 20562859, 23007157, 23524849, 33961781, 8548810, 8643514, 9384571, 21988832, 25241761, 10753917, 19815541, 21331077, 23543740, 24464131, 18606850, 16713569]
9. TNFRSF1B (Tumor necrosis factor receptor superfamily member 1B) activates TRAF2 [BioGRID, CancerCellMap, Cui2007, HINT, HPRD, InnateDB, IntAct, KEGG, LMPID, Lit-BM-17, Macrophage, NetPath, SIGNOR, SPIKE, Wang; PMID 11907088, 18671942, 11112773, 14743216, 7544915, 8548810, 10206649, 15572357, 33961781, 7639698, 8069916, 8702708, 8710854, 8855313, 9162022, 9461607, 9168896, 15485837, 16713569, 18161752]
10. MAP3K14 (Mitogen-activated protein kinase kinase kinase 14) activates TRAF2 [CancerCellMap, DIP, HINT, HPRD, InnateDB, IntAct, Lit-BM-17, NetPath, PhosphoPoint, SPIKE; PMID 9020361, 9275204, 9334169, 11278268, 15084608, 18997792, 25416956, 20184394, 20348096, 20385093, 23543740, 25246529, 10755617, 16713569]
11. IKBKB (Inhibitor of nuclear factor kappa-B kinase subunit beta) acts on TRAF2 [HINT, HPRD, InnateDB, Lit-BM-17, Macrophage, NetPath, PhosphoPoint, SPIKE; PMID 10795740, 11359906, 19150425, 21782231, 23007157, 18362886, 20449947, 25241761, 27387502, 15725726, 12547194, 21119000, 16713569]
12. TBK1 (Serine/threonine-protein kinase TBK1) acts on TRAF2 [BioGRID, CancerCellMap, HINT, HPRD, InnateDB, IntAct, NetPath, PhosphoPoint, SPIKE, Wang; PMID 10990461, 10581243, 14743216, 20562859, 21903422, 27135603, 29125880, 30561431, 32041822, 32707033, 33961781, 15485837, 17145710]
13. TNF (Tumor necrosis factor) acts on TRAF2 [CellTalkDB, Cellinker, EMBRACE, Fantom5, HINT, HPRD, InnateDB, NetPath, REACH, RLIMS-P, Ramilowski2015, SPIKE, STRING, Sparser, Wang, iTALK; PMID 12887920, 19287455, 21822306, 23955153, 25911380, 30561431, 15485837, 18981220, 19336568, 23612498, 25134449, 27098354, 17145710]
14. TANK (TRAF family member-associated NF-kappa-B activator) inhibits TRAF2 [CancerCellMap, Cui2007, HINT, HPRD, InnateDB, IntAct, Lit-BM-17, NetPath, SIGNOR, SPIKE, Wang; PMID 10581243, 14743216, 8710854, 12005438, 20562859, 21903422, 30561431, 33961781, 21988832, 10759890, 23007157, 16713569]
15. CHUK (Inhibitor of nuclear factor kappa-B kinase subunit alpha) acts on TRAF2 [HINT, HPRD, InnateDB, Lit-BM-17, Macrophage, NetPath, PhosphoPoint, SPIKE; PMID 10795740, 11359906, 19150425, 23007157, 24323043, 20449947, 25241761, 9244310, 15725726, 12547194, 16713569]
16. IKBKE (Inhibitor of nuclear factor kappa-B kinase subunit epsilon) activates TRAF2 [HINT, IntAct, KEGG, PhosphoPoint, PhosphoSite, REACH, SIGNOR, SPIKE, Sparser, iPTMnet; PMID 14743216, 23007157, 23453969, 25852190, 33961781, 18981220, 19336568, 24362534, 25877877, 30223576, 17145710]
17. MAP3K5 (Mitogen-activated protein kinase kinase kinase 5) acts on TRAF2 [BioGRID, Cui2007, DIP, HINT, HPRD, InnateDB, IntAct, NetPath, PhosphoPoint, SPIKE, Wang; PMID 17015619, 19805025, 15310755, 16636664, 17700517, 22095282, 10523862, 9774977, 10688666, 16713569]
18. TNFAIP3 (Tumor necrosis factor alpha-induced protein 3) inhibits TRAF2 [CancerCellMap, Cui2007, HINT, HPRD, HuRI, IntAct, Lit-BM-17, NetPath, SPIKE, Wang; PMID 8692885, 30561431, 25416956, 31515488, 32296183, 10544141, 24008839, 20448643, 10755617, 16713569]
19. UBE2N (Ubiquitin-conjugating enzyme E2 N) activates TRAF2 [HINT, KEGG-MEDICUS, SIGNOR, SPIKE; PMID 11057907, 20047764, 20577214, 22184250, 23007157, 23453969, 34117217, 14713952, 18981220]
20. ERN1 (Serine/threonine-protein kinase/endoribonuclease IRE1) activates TRAF2 [BioGRID, HINT, HPRD, IntAct, KEGG, KEGG-MEDICUS, Lit-BM-17, MPPI, PhosphoPoint, SIGNOR, SPIKE; PMID 12843613, 10650002, 11278723, 25241761, 25225294, 25797626, 18519638, 16713569]
21. LTBR (Tumor necrosis factor receptor superfamily member 3) activates TRAF2 [HINT, HPRD, InnateDB, IntAct, SIGNOR, SPIKE; PMID 12571250, 14517219, 15743811, 20732415, 33961781, 9162022, 12169272, 16713569]
22. MAP3K1 (Mitogen-activated protein kinase kinase kinase 1) acts on TRAF2 [HINT, Lit-BM-17, NetPath, PhosphoPoint, SPIKE, Wang; PMID 16636664, 25260751, 32041822, 10346818, 25241761, 10755617, 17145710]
23. TNFRSF11A (Tumor necrosis factor receptor superfamily member 11A) activates TRAF2 [CancerCellMap, ELM, HINT, HPRD, InnateDB, KEGG, MPPI, NetPath, SPIKE; PMID 10025951, 9685412, 10075662, 29844572, 9852070, 9774460, 16713569]
24. FADD (FAS-associated death domain protein) acts on TRAF2 [CellTalkDB, HPRD, NetPath, Wang; PMID 8565075, 16227629, 12887920, 20203691, 21741934]
25. MAP3K7 (Mitogen-activated protein kinase kinase kinase 7) acts on TRAF2 [InnateDB, NetPath, PhosphoPoint, SPIKE, Wang; PMID 14633987, 17384642, 12547194, 14743216, 17145710]
26. TNFRSF14 (Tumor necrosis factor receptor superfamily member 14) activates TRAF2 [HINT, HPRD, IntAct, KEGG-MEDICUS, Lit-BM-17, SPIKE; PMID 17353931, 19332782, 9153189, 9162022, 16713569]
27. GSTP1 (Glutathione S-transferase P) activates TRAF2 [CellTalkDB, Fantom5, HINT, HPMR, HPRD, IntAct, Lit-BM-17, Ramilowski2015, SPIKE, Wang, iTALK; PMID 16636664, 24457959, 25241761, 17145710]
28. RIPK2 (Receptor-interacting serine/threonine-protein kinase 2) acts on TRAF2 [HINT, HPRD, InnateDB, IntAct, PhosphoPoint, SPIKE; PMID 21903422, 32707033, 9705938, 16713569]
29. CYLD (Ubiquitin carboxyl-terminal hydrolase CYLD) inhibits TRAF2 [CancerCellMap, HINT, HPRD, InnateDB, KEGG, Lit-BM-17, SIGNOR, SPIKE, Wang; PMID 12917691, 17851586, 23405219]
30. FLNA (Filamin-A) inhibits TRAF2 [BioGRID, CancerCellMap, HPRD, Lit-BM-17, NetPath, SPIKE, Wang; PMID 10617615, 25241761, 16713569]
31. MAP3K8 (Mitogen-activated protein kinase kinase kinase 8) acts on TRAF2 [BioGRID, HPRD, PhosphoPoint, SPIKE; PMID 11932422, 16291755, 16713569]
32. MTOR (Serine/threonine-protein kinase mTOR) acts on TRAF2 [InnateDB, Lit-BM-17, PhosphoPoint, SPIKE; PMID 14743216, 25241761, 17145710]
33. PRKCD (Protein kinase C delta type) acts on TRAF2 [InnateDB, REACH, Sparser; PMID 19150425, 19810754, 23754945]
34. EXOC3-AS1 (Uncharacterized protein EXOC3-AS1) acts on TRAF2 [Fantom5, HPRD, IntAct, Ramilowski2015, SPIKE, iTALK; PMID 16189514, 25416956]
35. MAP4K2 (Mitogen-activated protein kinase kinase kinase kinase 2) acts on TRAF2 [HPRD, NetPath, PhosphoPoint, SPIKE; PMID 9712898, 16713569]
36. MAP4K4 (Mitogen-activated protein kinase kinase kinase kinase 4) inhibits TRAF2 [REACH, SIGNOR, Sparser; PMID 25098764, 27800153]
37. MAP4K5 (Mitogen-activated protein kinase kinase kinase kinase 5) acts on TRAF2 [HPRD, PhosphoPoint, SPIKE; PMID 10477597, 16713569]
38. MAPK9 (Mitogen-activated protein kinase 9) acts on TRAF2 [HPRD, PhosphoPoint, SPIKE; PMID 10490605, 16713569]
39. MYLK2 (Myosin light chain kinase 2, skeletal/cardiac muscle) acts on TRAF2 [PhosphoPoint, SPIKE; PMID 14743216, 17145710]
40. PRKCZ (Protein kinase C zeta type) acts on TRAF2 [PhosphoSite, SIGNOR, Wang, iPTMnet; PMID 28726782, 19336568]
41. RIPK3 (Receptor-interacting serine/threonine-protein kinase 3) acts on TRAF2 [CancerCellMap, HPRD, PhosphoPoint, SPIKE; PMID 10339433, 16713569]
42. TAOK3 (Serine/threonine-protein kinase TAO3) acts on TRAF2 [HPRD, PhosphoPoint, SPIKE; PMID 11278723, 16713569]
43. TNFSF4 (Tumor necrosis factor ligand superfamily member 4) acts on TRAF2 [CellTalkDB, Cellinker, EMBRACE, Fantom5, HPRD, Ramilowski2015, SPIKE, iTALK; PMID 9418902, 16713569]
44. TNFSF9 (Tumor necrosis factor ligand superfamily member 9) acts on TRAF2 [CellTalkDB, Cellinker, EMBRACE, Fantom5, HPRD, Ramilowski2015, SPIKE, iTALK; PMID 9607925, 16713569]
45. TNIK (TRAF2 and NCK-interacting protein kinase) acts on TRAF2 [DIP, HINT, HPRD, InnateDB, PhosphoPoint; PMID 22904686, 10521462]
46. BIRC6+RPS27A complex activates TRAF2 [SIGNOR; PMID 34199813]
47. BIRC6+UBA52 complex activates TRAF2 [SIGNOR; PMID 34199813]
48. BIRC6+UBB complex activates TRAF2 [SIGNOR; PMID 34199813]
49. BIRC6+UBC complex activates TRAF2 [SIGNOR; PMID 34199813]
50. CASP2 (Caspase-2) activates TRAF2 [SPIKE, Wang; PMID 15590671]
51. CDK9 (Cyclin-dependent kinase 9) acts on TRAF2 [HPRD, PhosphoPoint; PMID 9827693]
52. DAB2IP (Disabled homolog 2-interacting protein) activates TRAF2 [InnateDB, Wang; PMID 15310755]
53. MAP4K3 (Mitogen-activated protein kinase kinase kinase kinase 3) acts on TRAF2 [MPPI, PhosphoPoint; PMID 10477597]
54. MAST2 (Microtubule-associated serine/threonine-protein kinase 2) acts on TRAF2 [HPRD, PhosphoPoint; PMID 15308666]
55. PKN1 (Serine/threonine-protein kinase N1) acts on TRAF2 [CancerCellMap, HINT, HPRD, HuRI, InnateDB, Lit-BM-17, NetPath, PhosphoPoint; PMID 14741690]
56. PPP2CA (Serine/threonine-protein phosphatase 2A catalytic subunit alpha isoform) inhibits TRAF2 [DEPOD, SIGNOR; PMID 17188031]
57. PPP2CB (Serine/threonine-protein phosphatase 2A catalytic subunit beta isoform) inhibits TRAF2 [DEPOD, SIGNOR; PMID 17188031]
58. PPP4R1 (Serine/threonine-protein phosphatase 4 regulatory subunit 1) acts on TRAF2 [Lit-BM-17, REACH; PMID 25134449]
59. RPS27A+UBE2A complex activates TRAF2 [SIGNOR; PMID 34199813]
60. RPS27A+UBE2B complex activates TRAF2 [SIGNOR; PMID 34199813]
61. RPS27A+UBE2C complex activates TRAF2 [SIGNOR; PMID 34199813]
62. RPS27A+UBE2D1 complex activates TRAF2 [SIGNOR; PMID 34199813]
63. RPS27A+UBE2D2 complex activates TRAF2 [SIGNOR; PMID 34199813]
64. RPS27A+UBE2D3 complex activates TRAF2 [SIGNOR; PMID 34199813]
65. RPS27A+UBE2D4 complex activates TRAF2 [SIGNOR; PMID 34199813]
66. RPS27A+UBE2E1 complex activates TRAF2 [SIGNOR; PMID 34199813]
67. RPS27A+UBE2E2 complex activates TRAF2 [SIGNOR; PMID 34199813]
68. RPS27A+UBE2E3 complex activates TRAF2 [SIGNOR; PMID 34199813]
69. RPS27A+UBE2G1 complex activates TRAF2 [SIGNOR; PMID 34199813]
70. RPS27A+UBE2G2 complex activates TRAF2 [SIGNOR; PMID 34199813]
71. RPS27A+UBE2H complex activates TRAF2 [SIGNOR; PMID 34199813]
72. RPS27A+UBE2I complex activates TRAF2 [SIGNOR; PMID 34199813]
73. RPS27A+UBE2J1 complex activates TRAF2 [SIGNOR; PMID 34199813]
74. RPS27A+UBE2J2 complex activates TRAF2 [SIGNOR; PMID 34199813]
75. RPS27A+UBE2K complex activates TRAF2 [SIGNOR; PMID 34199813]
76. RPS27A+UBE2L3 complex activates TRAF2 [SIGNOR; PMID 34199813]
77. RPS27A+UBE2L5 complex activates TRAF2 [SIGNOR; PMID 34199813]
78. RPS27A+UBE2L6 complex activates TRAF2 [SIGNOR; PMID 34199813]
79. RPS27A+UBE2M complex activates TRAF2 [SIGNOR; PMID 34199813]
80. RPS27A+UBE2N complex activates TRAF2 [SIGNOR; PMID 34199813]
81. RPS27A+UBE2NL complex activates TRAF2 [SIGNOR; PMID 34199813]
82. RPS27A+UBE2Q1 complex activates TRAF2 [SIGNOR; PMID 34199813]
83. RPS27A+UBE2Q2 complex activates TRAF2 [SIGNOR; PMID 34199813]
84. RPS27A+UBE2R2 complex activates TRAF2 [SIGNOR; PMID 34199813]
85. RPS27A+UBE2S complex activates TRAF2 [SIGNOR; PMID 34199813]
86. RPS27A+UBE2T complex activates TRAF2 [SIGNOR; PMID 34199813]
87. RPS27A+UBE2U complex activates TRAF2 [SIGNOR; PMID 34199813]
88. RPS27A+UBE2V1 complex activates TRAF2 [SIGNOR; PMID 34199813]
89. RPS27A+UBE2V2 complex activates TRAF2 [SIGNOR; PMID 34199813]
90. RPS27A+UBE2W complex activates TRAF2 [SIGNOR; PMID 34199813]
91. RPS27A+UBE2Z complex activates TRAF2 [SIGNOR; PMID 34199813]
92. UBA52+UBE2A complex activates TRAF2 [SIGNOR; PMID 34199813]
93. UBA52+UBE2B complex activates TRAF2 [SIGNOR; PMID 34199813]
94. UBA52+UBE2C complex activates TRAF2 [SIGNOR; PMID 34199813]
95. UBA52+UBE2D1 complex activates TRAF2 [SIGNOR; PMID 34199813]
96. UBA52+UBE2D2 complex activates TRAF2 [SIGNOR; PMID 34199813]
97. UBA52+UBE2D3 complex activates TRAF2 [SIGNOR; PMID 34199813]
98. UBA52+UBE2D4 complex activates TRAF2 [SIGNOR; PMID 34199813]
99. UBA52+UBE2E1 complex activates TRAF2 [SIGNOR; PMID 34199813]
100. UBA52+UBE2E2 complex activates TRAF2 [SIGNOR; PMID 34199813]
101. UBA52+UBE2E3 complex activates TRAF2 [SIGNOR; PMID 34199813]
102. UBA52+UBE2G1 complex activates TRAF2 [SIGNOR; PMID 34199813]
103. UBA52+UBE2G2 complex activates TRAF2 [SIGNOR; PMID 34199813]
104. UBA52+UBE2H complex activates TRAF2 [SIGNOR; PMID 34199813]
105. UBA52+UBE2I complex activates TRAF2 [SIGNOR; PMID 34199813]
106. UBA52+UBE2J1 complex activates TRAF2 [SIGNOR; PMID 34199813]
107. UBA52+UBE2J2 complex activates TRAF2 [SIGNOR; PMID 34199813]
108. UBA52+UBE2K complex activates TRAF2 [SIGNOR; PMID 34199813]
109. UBA52+UBE2L3 complex activates TRAF2 [SIGNOR; PMID 34199813]
110. UBA52+UBE2L5 complex activates TRAF2 [SIGNOR; PMID 34199813]
111. UBA52+UBE2L6 complex activates TRAF2 [SIGNOR; PMID 34199813]
112. UBA52+UBE2M complex activates TRAF2 [SIGNOR; PMID 34199813]
113. UBA52+UBE2N complex activates TRAF2 [SIGNOR; PMID 34199813]
114. UBA52+UBE2NL complex activates TRAF2 [SIGNOR; PMID 34199813]
115. UBA52+UBE2Q1 complex activates TRAF2 [SIGNOR; PMID 34199813]
116. UBA52+UBE2Q2 complex activates TRAF2 [SIGNOR; PMID 34199813]
117. UBA52+UBE2R2 complex activates TRAF2 [SIGNOR; PMID 34199813]
118. UBA52+UBE2S complex activates TRAF2 [SIGNOR; PMID 34199813]
119. UBA52+UBE2T complex activates TRAF2 [SIGNOR; PMID 34199813]
120. UBA52+UBE2U complex activates TRAF2 [SIGNOR; PMID 34199813]
121. UBA52+UBE2V1 complex activates TRAF2 [SIGNOR; PMID 34199813]
122. UBA52+UBE2V2 complex activates TRAF2 [SIGNOR; PMID 34199813]
123. UBA52+UBE2W complex activates TRAF2 [SIGNOR; PMID 34199813]
124. UBA52+UBE2Z complex activates TRAF2 [SIGNOR; PMID 34199813]
125. UBB+UBE2A complex activates TRAF2 [SIGNOR; PMID 34199813]
126. UBB+UBE2B complex activates TRAF2 [SIGNOR; PMID 34199813]
127. UBB+UBE2C complex activates TRAF2 [SIGNOR; PMID 34199813]
128. UBB+UBE2D1 complex activates TRAF2 [SIGNOR; PMID 34199813]
129. UBB+UBE2D2 complex activates TRAF2 [SIGNOR; PMID 34199813]
130. UBB+UBE2D3 complex activates TRAF2 [SIGNOR; PMID 34199813]
131. UBB+UBE2D4 complex activates TRAF2 [SIGNOR; PMID 34199813]
132. UBB+UBE2E1 complex activates TRAF2 [SIGNOR; PMID 34199813]
133. UBB+UBE2E2 complex activates TRAF2 [SIGNOR; PMID 34199813]
134. UBB+UBE2E3 complex activates TRAF2 [SIGNOR; PMID 34199813]
135. UBB+UBE2G1 complex activates TRAF2 [SIGNOR; PMID 34199813]
136. UBB+UBE2G2 complex activates TRAF2 [SIGNOR; PMID 34199813]
137. UBB+UBE2H complex activates TRAF2 [SIGNOR; PMID 34199813]
138. UBB+UBE2I complex activates TRAF2 [SIGNOR; PMID 34199813]
139. UBB+UBE2J1 complex activates TRAF2 [SIGNOR; PMID 34199813]
140. UBB+UBE2J2 complex activates TRAF2 [SIGNOR; PMID 34199813]
141. UBB+UBE2K complex activates TRAF2 [SIGNOR; PMID 34199813]
142. UBB+UBE2L3 complex activates TRAF2 [SIGNOR; PMID 34199813]
143. UBB+UBE2L5 complex activates TRAF2 [SIGNOR; PMID 34199813]
144. UBB+UBE2L6 complex activates TRAF2 [SIGNOR; PMID 34199813]
145. UBB+UBE2M complex activates TRAF2 [SIGNOR; PMID 34199813]
146. UBB+UBE2N complex activates TRAF2 [SIGNOR; PMID 34199813]
147. UBB+UBE2NL complex activates TRAF2 [SIGNOR; PMID 34199813]
148. UBB+UBE2Q1 complex activates TRAF2 [SIGNOR; PMID 34199813]
149. UBB+UBE2Q2 complex activates TRAF2 [SIGNOR; PMID 34199813]
150. UBB+UBE2R2 complex activates TRAF2 [SIGNOR; PMID 34199813]
151. UBB+UBE2S complex activates TRAF2 [SIGNOR; PMID 34199813]
152. UBB+UBE2T complex activates TRAF2 [SIGNOR; PMID 34199813]
153. UBB+UBE2U complex activates TRAF2 [SIGNOR; PMID 34199813]
154. UBB+UBE2V1 complex activates TRAF2 [SIGNOR; PMID 34199813]
155. UBB+UBE2V2 complex activates TRAF2 [SIGNOR; PMID 34199813]
156. UBB+UBE2W complex activates TRAF2 [SIGNOR; PMID 34199813]
157. UBB+UBE2Z complex activates TRAF2 [SIGNOR; PMID 34199813]
158. UBC+UBE2A complex activates TRAF2 [SIGNOR; PMID 34199813]
159. UBC+UBE2B complex activates TRAF2 [SIGNOR; PMID 34199813]
160. UBC+UBE2C complex activates TRAF2 [SIGNOR; PMID 34199813]
161. UBC+UBE2D1 complex activates TRAF2 [SIGNOR; PMID 34199813]
162. UBC+UBE2D2 complex activates TRAF2 [SIGNOR; PMID 34199813]
163. UBC+UBE2D3 complex activates TRAF2 [SIGNOR; PMID 34199813]
164. UBC+UBE2D4 complex activates TRAF2 [SIGNOR; PMID 34199813]
165. UBC+UBE2E1 complex activates TRAF2 [SIGNOR; PMID 34199813]
166. UBC+UBE2E2 complex activates TRAF2 [SIGNOR; PMID 34199813]
167. UBC+UBE2E3 complex activates TRAF2 [SIGNOR; PMID 34199813]
168. UBC+UBE2G1 complex activates TRAF2 [SIGNOR; PMID 34199813]
169. UBC+UBE2G2 complex activates TRAF2 [SIGNOR; PMID 34199813]
170. UBC+UBE2H complex activates TRAF2 [SIGNOR; PMID 34199813]
171. UBC+UBE2I complex activates TRAF2 [SIGNOR; PMID 34199813]
172. UBC+UBE2J1 complex activates TRAF2 [SIGNOR; PMID 34199813]
173. UBC+UBE2J2 complex activates TRAF2 [SIGNOR; PMID 34199813]
174. UBC+UBE2K complex activates TRAF2 [SIGNOR; PMID 34199813]
175. UBC+UBE2L3 complex activates TRAF2 [SIGNOR; PMID 34199813]
176. UBC+UBE2L5 complex activates TRAF2 [SIGNOR; PMID 34199813]
177. UBC+UBE2L6 complex activates TRAF2 [SIGNOR; PMID 34199813]
178. UBC+UBE2M complex activates TRAF2 [SIGNOR; PMID 34199813]
179. UBC+UBE2N complex activates TRAF2 [SIGNOR; PMID 34199813]
180. UBC+UBE2NL complex activates TRAF2 [SIGNOR; PMID 34199813]
181. UBC+UBE2Q1 complex activates TRAF2 [SIGNOR; PMID 34199813]
182. UBC+UBE2Q2 complex activates TRAF2 [SIGNOR; PMID 34199813]
183. UBC+UBE2R2 complex activates TRAF2 [SIGNOR; PMID 34199813]
184. UBC+UBE2S complex activates TRAF2 [SIGNOR; PMID 34199813]
185. UBC+UBE2T complex activates TRAF2 [SIGNOR; PMID 34199813]
186. UBC+UBE2U complex activates TRAF2 [SIGNOR; PMID 34199813]
187. UBC+UBE2V1 complex activates TRAF2 [SIGNOR; PMID 34199813]
188. UBC+UBE2V2 complex activates TRAF2 [SIGNOR; PMID 34199813]
189. UBC+UBE2W complex activates TRAF2 [SIGNOR; PMID 34199813]
190. UBC+UBE2Z complex activates TRAF2 [SIGNOR; PMID 34199813]
191. Signalling regulators without a cited paper, each inhibits TRAF2: FHL2, SLC25A32 [KEGG]; S100B, STAT1 [Wang]
192. Signalling regulators without a cited paper, each activates TRAF2: NFKB1, NFKB2, RELA, RFFL, TNFSF12 [Wang]; PLAAT4, PSMC3, RIGI [KEGG]; UBE2NL [KEGG-MEDICUS]
193. NFKB1 complex induces transcription of TRAF2 [ExTRI, SIGNOR, TRRUST; PMID 10075645, 11279196, 11340079, 11886848, 15041463, 15723831, 19392652, 9733516]
194. NFKB1+NFKB2 complex induces transcription of TRAF2 [ExTRI, SIGNOR, TRRUST; PMID 10075645, 11279196, 11340079, 11886848, 15041463, 15723831, 19392652, 9733516]
195. NFKB1+REL complex induces transcription of TRAF2 [ExTRI, SIGNOR, TRRUST; PMID 10075645, 11279196, 11340079, 11886848, 15041463, 15723831, 19392652, 9733516]
196. NFKB1+RELA complex induces transcription of TRAF2 [ExTRI, SIGNOR, TRRUST; PMID 10075645, 11279196, 11340079, 11886848, 15041463, 15723831, 19392652, 9733516]
197. NFKB1+RELB complex induces transcription of TRAF2 [ExTRI, SIGNOR, TRRUST; PMID 10075645, 11279196, 11340079, 11886848, 15041463, 15723831, 19392652, 9733516]
198. NFKB2 complex induces transcription of TRAF2 [ExTRI, SIGNOR, TRRUST; PMID 10075645, 11279196, 11340079, 11886848, 15041463, 15723831, 19392652, 9733516]
199. NFKB2+REL complex induces transcription of TRAF2 [ExTRI, SIGNOR, TRRUST; PMID 10075645, 11279196, 11340079, 11886848, 15041463, 15723831, 19392652, 9733516]
200. NFKB2+RELA complex induces transcription of TRAF2 [ExTRI, SIGNOR, TRRUST; PMID 10075645, 11279196, 11340079, 11886848, 15041463, 15723831, 19392652, 9733516]
201. NFKB2+RELB complex induces transcription of TRAF2 [ExTRI, SIGNOR, TRRUST; PMID 10075645, 11279196, 11340079, 11886848, 15041463, 15723831, 19392652, 9733516]
202. REL complex induces transcription of TRAF2 [ExTRI, SIGNOR, TRRUST; PMID 10075645, 11279196, 11340079, 11886848, 15041463, 15723831, 19392652, 9733516]
203. RELA complex induces transcription of TRAF2 [ExTRI, SIGNOR, TRRUST; PMID 10075645, 11279196, 11340079, 11886848, 15041463, 15723831, 19392652, 9733516]
204. RELA+RELB complex induces transcription of TRAF2 [ExTRI, SIGNOR, TRRUST; PMID 10075645, 11279196, 11340079, 11886848, 15041463, 15723831, 19392652, 9733516]
205. RELB complex induces transcription of TRAF2 [ExTRI, SIGNOR, TRRUST; PMID 10075645, 11279196, 11340079, 11886848, 15041463, 15723831, 19392652, 9733516]
206. REL+RELA complex induces transcription of TRAF2 [ExTRI, SIGNOR, TRRUST; PMID 10075645, 11279196, 11340079, 11886848, 15041463, 15723831, 19392652, 9733516]
207. REL+RELB complex induces transcription of TRAF2 [ExTRI, SIGNOR, TRRUST; PMID 10075645, 11279196, 11340079, 11886848, 15041463, 15723831, 19392652, 9733516]
208. RELA (Transcription factor p65) activates (majority of sources) or inhibits TRAF2 [ExTRI, KEGG, ReMap, SIGNOR, TRRUST, DoRothEA confidence A; PMID 15041463, 15723831, 19392652, 21573233, 9733516]
209. NFKB1 (Nuclear factor NF-kappa-B p105 subunit) activates (majority of sources) or inhibits TRAF2 [ExTRI, KEGG, RegNetwork, TRED, TRRUST, DoRothEA confidence A; PMID 15041463, 15723831, 18990758, 19392652]
210. FOXO1 (Forkhead box protein O1) induces transcription of TRAF2 [TFactS; PMID 15632117]
211. Transcription factors without a cited paper, each regulates transcription of TRAF2: E2F4 [ARACNe-GTEx, HOCOMOCO, PAZAR, RegNetwork, TRED, DoRothEA confidence A]
212. hsa-miR-502-5p targets the mRNA of TRAF2 [miRTarBase, ncRDeathDB; PMID 24677135, 26861148, 33869626]
213. hsa-miR-140-3p targets the mRNA of TRAF2 [miRTarBase; PMID 37346408]
214. hsa-miR-532-3p targets the mRNA of TRAF2 [miRTarBase; PMID 32368615]
215. Phosphorylation at Ser11 by IKBKE [PhosphoSite, REACH, SIGNOR, Sparser; PMID 24362534, 30223576]
216. Phosphorylation at Ser35 by MAP4K4 [REACH, SIGNOR, Sparser; PMID 25098764, 27800153]
217. Phosphorylation at Ser55 by PRKCZ [PhosphoSite, SIGNOR; PMID 19336568]
218. Dephosphorylation at Thr117 by PPP2CB [SIGNOR; PMID 17188031]; PPP2CA [SIGNOR; PMID 17188031]
219. Phosphorylation at Thr117 by PPP2CB [SIGNOR; PMID 17188031]; PPP2CA [SIGNOR; PMID 17188031]
220. Binding partners, no direction known: AASDHPPT [HPRD, HuRI, IntAct, SPIKE; PMID 16189514, 25416956, 32296183, 16713569]; ABLIM1 [HPRD, SPIKE; PMID 16189514, 16713569]; ACTG1 [HINT, IntAct, Lit-BM-17, SPIKE; PMID 14743216, 30561431, 25241761]; AFF4 [HPRD, SPIKE; PMID 16189514, 17145710]; ALPL [CancerCellMap, HPRD, InnateDB; PMID 15208311]; APEX2 [HPRD, SPIKE; PMID 16189514, 16713569]; APPL1 [HPRD, IntAct, SPIKE; PMID 16189514, 25241761, 31515488]; ATXN1 [HPRD, HuRI, IntAct, Lit-BM-17, SPIKE; PMID 16713569, 25416956, 32296183, 32814053]; BAHD1 [HPRD, HuRI, IntAct, SPIKE; PMID 16189514, 32296183, 16713569]; BANP [HINT, HPRD, HuRI, IntAct, SPIKE; PMID 26871637, 16189514, 25416956, 16713569]; BCL10 [HINT, HPRD, HuRI, IntAct, Lit-BM-17, SPIKE; PMID 10753917, 25910212, 33961781, 25416956, 32296183, 11466612, 16713569]; BEX2 [HuRI, IntAct; PMID 25416956, 32296183]; BEX3 [HPRD, SPIKE; PMID 10514511, 16713569]; CALCOCO2 [HPRD, SPIKE; PMID 16189514, 17145710]; CASP10 [NetPath, Wang; PMID 12887920]; CASP8AP2 [CancerCellMap, HPRD, SPIKE; PMID 11340079, 16713569]; CAV1 [BioGRID, CancerCellMap, HPRD, NetPath, SPIKE, Wang; PMID 11112773, 11805080, 16713569]; CBX8 [HuRI, IntAct; PMID 25416956, 32296183]; CCDC33 [HPRD, SPIKE; PMID 16189514, 17145710]; CCHCR1 [HuRI, IntAct; PMID 25416956, 32296183]; CD27 [HINT, HPRD, Lit-BM-17, SPIKE; PMID 33961781, 9692890, 9582383, 26186194, 9794406, 16713569]; CDCA3 [HPRD, HuRI, IntAct, SPIKE; PMID 16189514, 25416956, 32296183, 16713569]; CDKN1B [HINT, HPRD, IntAct, SPIKE; PMID 25910212, 16189514, 25241761, 31515488, 16713569]; CFLAR [CancerCellMap, HPRD, InnateDB, NetPath, SPIKE; PMID 9208847, 15024054, 12887920, 16713569]; CHMP2B [HPRD, SPIKE; PMID 16189514, 16713569]; COPS5 [InnateDB, NetPath; PMID 16936264]; CRADD [Cui2007, Wang]; CREB5 [HuRI, IntAct; PMID 25416956, 32296183]; CRY1 [HPRD, SPIKE; PMID 16189514, 16713569]; DIABLO [Cui2007, HINT, InnateDB, Wang; PMID 20562859, 33961781, 21903422]
221. Binding partners, no direction known: DLGAP5 [HPRD, SPIKE; PMID 16189514, 16713569]; DST [Cui2007, Wang]; DTNB [HPRD, HuRI, IntAct, SPIKE; PMID 16189514, 25416956, 31515488, 16713569]; DTX1 [Cui2007, Wang]; DVL2 [HPRD, SPIKE; PMID 16189514, 16713569]; DYRK1A [ELM, HINT; PMID 34117217, 30561431, 35914814]; EDARADD [HINT, InnateDB; PMID 11882293]; EFEMP1 [HINT, HuRI, IntAct; PMID 25910212, 26871637, 25416956, 32296183]; EFHC1 [HINT, HuRI, IntAct; PMID 25910212, 32296183]; EGFR [HINT, IntAct, Lit-BM-17; PMID 24658140, 25402006, 31980649, 18271526, 23972990]; EIF4G1 [InnateDB, Lit-BM-17; PMID 15743837]; ELOA2 [HPRD, SPIKE; PMID 16189514, 16713569]; ENKD1 [HPRD, HuRI, IntAct; PMID 16189514, 25416956, 32296183]; EPRS1 [HPRD, SPIKE; PMID 16189514, 16713569]; FAM107A [HPRD, HuRI, SPIKE; PMID 16189514, 17145710]; FAM120B [HPRD, HuRI, IntAct, SPIKE; PMID 16189514, 32296183, 16713569]; FAM90A1 [HuRI, IntAct; PMID 25416956, 32296183]; FATE1 [HPRD, SPIKE; PMID 16189514, 16713569]; FBF1 [HPRD, SPIKE; PMID 16189514]; FBXO28 [HINT, HPRD, HuRI, IntAct, SPIKE; PMID 33961781, 16189514, 32296183, 16713569]; FDXACB1 [HuRI, IntAct; PMID 25416956, 32296183]; FXR2 [HPRD, SPIKE; PMID 16189514, 16713569]; GABPB1 [HuRI, IntAct; PMID 21516116, 25416956, 32296183]; GORASP2 [HPRD, HuRI, IntAct, SPIKE; PMID 16189514, 25416956, 29892012, 32296183, 16713569]; GPKOW [HuRI, IntAct; PMID 25416956, 31515488, 32296183]; HINFP [HPRD, SPIKE; PMID 16189514, 17145710]; HIVEP3 [HPRD, SPIKE; PMID 11804591, 16713569]; HOXA1 [HINT, HuRI; PMID 27382069]; HSP90AB1 [Lit-BM-17, SPIKE; PMID 14743216, 25241761]; HSPA1L [Lit-BM-17, SPIKE; PMID 14743216, 25241761, 17145710]
222. Binding partners, no direction known: HTRA2 [BioGRID, HINT; PMID 33229071, 20562859, 33961781]; IL15RA [HPRD, SPIKE; PMID 11064452, 16713569]; IPO11 [HPRD, SPIKE; PMID 16189514, 16713569]; IRF4 [HPRD, SPIKE; PMID 16189514, 16713569]; ITPK1 [HPRD, SPIKE; PMID 16189514, 16713569]; KANSL1 [HPRD, SPIKE; PMID 16189514]; KIAA0408 [HPRD, SPIKE; PMID 16189514, 16713569]; KLF3 [HuRI, IntAct; PMID 25416956, 32296183]; LNX1 [HPRD, HuRI, IntAct, SPIKE; PMID 16189514, 29892012, 32296183, 16713569]; LZTS2 [HPRD, SPIKE; PMID 16189514, 16713569]; MALT1 [HPRD, SPIKE; PMID 15125833, 16713569]; MAP3K11 [InnateDB, NetPath; PMID 19918265]; MAVS [HINT, HuRI, InnateDB, IntAct, KEGG, Wang; PMID 16153868, 18207245, 19546225, 21903422, 30561431, 23951545, 32296183]; MED1 [Cui2007, Wang]; MORN3 [HuRI, IntAct; PMID 25416956, 32296183]; NEBL [HuRI, IntAct; PMID 25416956, 31515488, 32296183]; NECAP2 [HPRD, SPIKE; PMID 16189514, 17145710]; NGFR [HPRD, SPIKE; PMID 10514511, 16713569]; NIF3L1 [HPRD, SPIKE; PMID 16189514, 16713569]; NRIP1 [HPRD, SPIKE; PMID 16189514, 16713569]; NUDT16L1 [HuRI, IntAct; PMID 25416956, 32296183]; NUDT18 [HPRD, SPIKE; PMID 16189514, 17145710]; PEG3 [CancerCellMap, HPRD, Lit-BM-17, NetPath, SPIKE, Wang; PMID 9500555]; PGBD1 [HINT, IntAct; PMID 25910212, 25416956, 31515488]; PIAS2 [HINT, HuRI; PMID 22184250]; PIN1 [HPRD, HuRI, IntAct, SPIKE; PMID 16189514, 25416956, 32296183, 16713569]; PPARG [Cui2007, Wang]; PPL [HuRI, IntAct; PMID 25416956, 32296183]; PRKAB2 [HuRI, IntAct; PMID 21516116, 24722188, 25416956, 32296183]; PSMF1 [HPRD, SPIKE; PMID 16189514, 16713569]
223. Binding partners, no direction known: QARS1 [HPRD, HuRI, SPIKE; PMID 16189514, 16713569]; RAD23A [HPRD, HuRI, IntAct, SPIKE; PMID 16189514, 25416956, 31515488, 32296183, 16713569]; RBM41 [HuRI, IntAct; PMID 25416956, 32296183]; RFX3 [HPRD, HuRI, IntAct, SPIKE; PMID 16189514, 29892012, 32296183, 16713569]; RGS14 [HPRD, SPIKE; PMID 16189514, 16713569]; RIBC2 [HPRD, SPIKE; PMID 16189514, 16713569]; RIPPLY1 [HuRI, IntAct; PMID 25416956, 32296183]; RPS27A [DIP, SPIKE; PMID 20577214, 14743216]; SETD5 [HPRD, SPIKE; PMID 16189514, 17145710]; SIAH2 [HPRD, SPIKE; PMID 12411493, 16713569]; SMG9 [HuRI, IntAct; PMID 25416956, 32296183]; SOX30 [HPRD, SPIKE; PMID 16189514, 16713569]; SOX9 [HPRD, SPIKE; PMID 12136106, 16713569]; SPATA2 [HPRD, SPIKE; PMID 16189514, 16713569]; SPG21 [HPRD, HuRI, IntAct, SPIKE; PMID 16189514, 25416956, 31515488, 32296183, 16713569]; SPHK1 [HPRD, SPIKE; PMID 11777919, 16713569]; SPRY2 [HPRD, SPIKE; PMID 16189514, 16713569]; SQSTM1 [KEGG, Wang]; STUB1 [BioGRID, SPIKE; PMID 21793045, 14743216]; SYT17 [HuRI, IntAct; PMID 25416956, 32296183]; TAB2 [CancerCellMap, HINT, HPRD, InnateDB, NetPath, SPIKE, Wang; PMID 14633987, 19150425]; TAB3 [CancerCellMap, HINT, HPRD, InnateDB, NetPath, SPIKE, Wang; PMID 14633987, 19150425]; TCEA2 [HPRD, HuRI, IntAct, SPIKE; PMID 16189514, 25416956, 32296183, 16713569]; TCEANC [HuRI, SPIKE; PMID 16189514]; TDP2 [HPRD, SPIKE; PMID 10764746, 16713569]; TEKT3 [HuRI, IntAct; PMID 25416956, 32296183]; THAP7 [HPRD, HuRI, IntAct, SPIKE; PMID 16189514, 25416956, 31515488, 32296183, 16713569]; TIFA [CancerCellMap, DOMINO, HINT, HPRD, HuRI, IntAct, Lit-BM-17, NetPath, SPIKE; PMID 11798190, 16189514, 25416956, 32296183]; TNFRSF10B [InnateDB, Wang; PMID 12721308]; TNFRSF12A [BioGRID, HINT, HPRD, NetPath, SPIKE; PMID 11728344, 12529173, 21525013, 12767899, 18606850, 16713569]
224. Binding partners, no direction known: TNFRSF13B [HINT, HPRD, InnateDB, Lit-BM-17, SPIKE; PMID 10880535, 20676093, 20184394, 16713569]; TNFRSF17 [HPRD, SPIKE; PMID 10903733, 16713569]; TNFRSF18 [HPRD, InnateDB, Lit-BM-17, SPIKE; PMID 10037686, 15944293, 16713569]; TNFRSF19 [HPRD, SPIKE; PMID 10809768, 16713569]; TNFRSF4 [HINT, HPMR, HPRD, InnateDB, LMPID, Lit-BM-17, SPIKE; PMID 10518213, 15941918, 9418902, 16713569]; TNFRSF8 [BioGRID, ELM, HINT, HPRD, InnateDB, LMPID, Lit-BM-17, NetPath, SPIKE; PMID 11971184, 10518213, 8662842, 9168896, 15093542, 33961781, 8999898, 8627180, 8943059, 9353251, 10860854, 16713569]; TNFRSF9 [BioGRID, Cui2007, HINT, HPRD, InnateDB, Lit-BM-17, SPIKE, Wang; PMID 23690480, 29296520, 10518213, 15941918, 9418902, 9464265, 9607925, 16713569]; TRAF3 [Cui2007, HINT, InnateDB, KEGG, Lit-BM-17, SPIKE, Wang; PMID 15383523, 30561431, 9718306, 21903422, 12005438]; TRAF3IP2 [HPRD, InnateDB, SPIKE; PMID 16189514, 15485634, 16713569]; TRAF5 [HINT, HuRI, InnateDB; PMID 21903422, 9718306]; TRAF6 [HINT, HPRD, HuRI, InnateDB, IntAct, Lit-BM-17, SPIKE; PMID 16260598, 21782231, 33961781, 9500555, 9718306, 16189514, 21903422, 21516116, 25416956, 32296183, 16713569]; TRAIP [HINT, HPRD; PMID 30127245, 9104814]; TRIM31 [HPRD, SPIKE; PMID 16189514, 16713569]; TRIM37 [HPRD, SPIKE; PMID 11279055, 16713569]; TROAP [HINT, IntAct; PMID 30561431, 25416956]; TRPC4AP [BioGRID, HINT, HPRD, InnateDB, SPIKE; PMID 16876162, 14585990, 16713569]; TRPT1 [HPRD, HuRI, SPIKE; PMID 16189514]; UBC [DIP, HINT, SPIKE; PMID 20577214, 14743216, 15327770, 22029577, 22179575, 22184250]; UBE2D1 [Cui2007, HINT, Wang; PMID 20577214, 34117217]; UBQLN4 [HPRD, SPIKE; PMID 16713569]; UBXN11 [HPRD, IntAct, SPIKE; PMID 16189514, 21516116, 25416956, 17145710]; USP2 [HINT, HPRD, HuRI, IntAct, SPIKE; PMID 22179575, 16189514, 25416956, 32296183, 16713569]; USP53 [HPRD, SPIKE; PMID 16189514, 16713569]; USP7 [HPRD, SPIKE; PMID 11279055, 16713569]; YES1 [HuRI, IntAct; PMID 25416956, 32296183]; YJU2B [HPRD, SPIKE; PMID 16189514]; ZBTB16 [HPRD, HuRI, IntAct, SPIKE; PMID 16189514, 25241761, 32296183, 16713569]; ZBTB25 [HPRD, IntAct, SPIKE; PMID 16189514, 25416956, 16713569]; ZBTB43 [HPRD, SPIKE; PMID 16189514, 16713569]; ZFAND6 [HINT, HPRD, IntAct, Lit-BM-17, SPIKE; PMID 21810480, 30561431, 33961781, 16189514, 16713569]
225. Binding partners, no direction known: ZMAT2 [HuRI, IntAct; PMID 25416956, 32296183]; ZNF205 [HPRD, SPIKE; PMID 16189514, 16713569]; ZNF646 [HPRD, SPIKE; PMID 16189514, 16713569]; ZPR1 [Cui2007, Wang]

Intercellular roles and location: adhesion, cell adhesion, cell surface, cell surface ligand, extracellular, intracellular, plasma membrane, plasma membrane transmembrane
SIGNOR pathways: Inhibition of Apoptosis; Multiple sclerosis; NF-KB Canonical; NF-KB Non Canonical; P38 Signaling; SAPK/JNK Signaling; TNF-alpha Signaling
NetPath pathways: Receptor activator of nuclear factor kappa-B ligand (RANKL); TNF-related weak inducer of apoptosis (TWEAK); Tumor necrosis factor (TNF) alpha
SignaLink pathways: Innate immune pathways; JAK/STAT; Receptor tyrosine kinase; TNF pathway